Complex: PTS, tetrahydrobiopterin biosynthesis complex
Organism: Homo sapiens
Complex Portal accession: CPX-26765
Also called: PTP synthase complex; PTPS complex; BH4 biosynthesis complex
Assembly: Homohexamer

Catalyzes the transformation of 7,8-dihydroneopterin triphosphate into 6-pyruvoyl tetrahydropterin, an essential intermediary required in the biosynthesis of tetrahydrobiopterin (BH4, CHEBI:15372), an essential cofactor of aromatic amino acid hydroxylases. BH4 is an essential cofactor for multiple enzymes, including all three isoforms of nitric oxide synthase, aromatic amino acid hydroxylases involved in the biosynthesis of dopamine (CHEBI:18243), serotonin (CHEBI:28790), and epinephrine, and phenylalanine hydroxylase, which converts phenylalanine to tyrosine. Through its role in BH4 production, complex contributes to neurotransmission, blood pressure regulation, immune function, and amino acid metabolism. GCH1 (CPX-26764) initiates the biosynthesis through conversion of GTP to dihydroneopterin triphosphate. Dihydroneopterin triphosphate is subsequently converted to 6-pyruvoyltetrahydropterin by 6-pyruvoyltetrahydropterin synthase (PTS, this complex); PTS is then stereo-specifically reduced by the NADPH-dependent sepiapterin reductase (CPX-26768) to BH4.

Properties: Homohexamer formed of two homotrimers in a head to head fashion.

Gene Ontology: nitric oxide biosynthetic process (GO:0006809); tetrahydrobiopterin biosynthetic process (GO:0006729); 6-pyruvoyltetrahydropterin synthase activity (GO:0003874); catalytic complex (GO:1902494); dopamine biosynthetic process (GO:0042416)

Components:
- PTS (6-pyruvoyl tetrahydrobiopterin synthase, UniProt Q03393), 6 copies

Disease: Hyperphenylalaninemia, BH4-deficient, A (HPABH4A, [MIM:261640]): an autosomal recessive disorder characterized by hyperphenylalaninemia, depletion of the neurotransmitters dopamine and serotonin, and progressive cognitive and motor deficits. Neurological symptoms are unresponsive to the classic phenylalanine-low diet.
EC: 4.2.3.12
Rhea reactions: RHEA:22048
PDB structures: 3I2B
Evidence: physical interaction evidence used in manual assertion (ECO:0000353); intact:EBI-760721
References: PMID 9685352, PMID 19926872, PMID 11818540, PMID 37237903, PMID 9165069, PMID 32744952